Organism: Aspergillus versicolor NRRL 35600
Core enzymes: NRPS, PT (DMATS), PT (DMATS)

Genes, in cluster order
- notA' (AGC83572.1): short-chain dehydrogenase/reductase NotA'
- notB' (AGC83573.1): FAD-dependent monooxygenase NotB'
- notC' (AGC83574.1): DMATS-type prenyltransferase NotC'
- notD' (AGC83575.1): FAD-linked oxidoreductase NotD'
- notE' (AGC83576.1): nonribosomal peptide synthetase NotE'
- notF' (AGC83577.1): DMATS-type prenyltransferase NotF'
- notG' (AGC83578.1): cytochrome P450 monooxygenase NotG'
- notH' (AGC83579.1): cytochrome P450 monooxygenase NotH'
- notI' (AGC83580.1): FAD-dependent monooxygenase NotI'
- notJ' (AGC83581.1): hypothetical protein NotJ'

References: PMID 23213353, doi:10.1039/C2MD20029E

The cluster makes (+)-notoamide A (FunBGCs FBGC00357).